Target: PIK3CB+PIK3R1
Organism: Homo sapiens
Identifier: complex of P27986_P42338

Regulation collected from pathway and interaction resources:
- Signalling regulators without a cited paper, each activates PIK3CB+PIK3R1: HRAS, KRAS, NRAS [KEGG-MEDICUS]

Intercellular roles and location: intracellular, receptor